MNXR184240: reaction in the MetaNetX namespace

Reaction: H(+) (MNXM1) + NADPH (MNXM738702) + Phenolphthiodiolenone (MNXM744318) = NADP(+) (MNXM5) + Phenolphthiodiolone (MNXM744212)
Mass and charge balanced.
Compounds:
- H(+) (MNXM1; mnx:PROTON), H, charge 1, SMILES [H+]
- NADPH (MNXM738702; chebi:57783), C21H26N7O17P3, charge -4, SMILES NC(=O)C1=CN([C@@H]2O[C@H](COP(=O)([O-])OP(=O)([O-])OC[C@H]3O[C@@H](N4C=NC5=C4N=CN=C5N)[C@H](OP(=O)([O-])[O-])[C@@H]3O)[C@@H](O)[C@H]2O)C=CC1
- Phenolphthiodiolenone (MNXM744318; seedM:cpd36920), C30H49O4*2, charge 0, SMILES [*]CC(=O)/C(C)=C/CCC[C@@H](O)C[C@H](O)CCCCCCCCCCCCC[*]C1=CC=C(O)C=C1
- NADP(+) (MNXM5; chebi:58349), C21H25N7O17P3, charge -3, SMILES NC(=O)C1=CC=C[N+]([C@@H]2O[C@H](COP(=O)([O-])OP(=O)([O-])OC[C@H]3O[C@@H](N4C=NC5=C4N=CN=C5N)[C@H](OP(=O)([O-])[O-])[C@@H]3O)[C@@H](O)[C@H]2O)=C1
- Phenolphthiodiolone (MNXM744212; seedM:cpd36311), C30H51O4*2, charge 0, SMILES [*]CC(=O)[C@@H](C)CCCC[C@@H](O)C[C@H](O)CCCCCCCCCCCCC[*]C1=CC=C(O)C=C1

The same reaction in each source database:
- ModelSEED rxn41765: NADP + Phenolphthiodiolone = NADPH + H+ + Phenolphthiodiolenone
